adenosine tuberculosinyltransferase
EC 2.5.1.153
Class: Transferases > Transferring alkyl or aryl groups, other than methyl groups > Transferring alkyl or aryl groups, other than methyl groups (only sub-subclass identified to date)
Systematic name: tuberculosinyl-diphosphate:adenosine tuberculosinyltransferase
Also called: Rv3378c (locus name)

Reaction:
tuberculosinyl diphosphate + adenosine = 1-tuberculosinyladenosine + diphosphate

Reactions in KEGG:
Tuberculosinyl diphosphate + Adenosine <=> 1-Tuberculosinyladenosine + Diphosphate (R12669)

Substrates:
tuberculosinyl diphosphate; adenosine

Products:
1-tuberculosinyladenosine; diphosphate

Comment:
The enzyme, characterized from the bacterial pathogen Mycobacterium tuberculosis, produces 1-tuberculosinyladenosine, an unusual terpene nucleoside that acts as a phagolysosome disruptor by neutralizing the pH, resulting in swelling of the lysosome and obliteration of its multilamellar structure.

Orthologs:
adenosine tuberculosinyltransferase (K15911)

History:
EC 2.5.1.153 created 2011 as EC 3.1.7.8 and EC 3.1.7.9, transferred 2020 to EC 2.5.1.153

References:
Layre E et al. Molecular profiling of Mycobacterium tuberculosis identifies tuberculosinyl nucleoside products of the virulence-associated enzyme Rv3378c. Proc Natl Acad Sci U S A 111:2978-83 (2014) PMID:24516143
Young DC et al. In vivo biosynthesis of terpene nucleosides provides unique chemical markers of Mycobacterium tuberculosis infection. Chem Biol 22:516-526 (2015) PMID:25910243
Buter J et al. Mycobacterium tuberculosis releases an antacid that remodels phagosomes. Nat Chem Biol 15:889-899 (2019) PMID:31427817
